L-arginine degradation via AST pathway in Shewanella piezotolerans (strain WP3 / JCM 13877)

Class: Amino-acid degradation

Sub-pathway: L-glutamate and succinate from L-arginine
Step 2 of 5: N-succinylarginine dihydrolase, gene astB (swp_1743), UniProt B8CN09, EC 3.5.3.23
  N(2)-succinyl-L-arginine + 2 H2O + 2 H(+) = N(2)-succinyl-L-ornithine + 2 NH4(+) + CO2 [RHEA:19533]
  Evidence for the pathway: by sequence model
Step 4 of 5: N-succinylglutamate 5-semialdehyde dehydrogenase, gene astD (swp_0749), UniProt B8CIT6, EC 1.2.1.71
  N-succinyl-L-glutamate 5-semialdehyde + NAD(+) + H2O = N-succinyl-L-glutamate + NADH + 2 H(+) [RHEA:10812]
  Function: Catalyzes the NAD-dependent reduction of succinylglutamate semialdehyde into succinylglutamate.
  Evidence for the pathway: by sequence model
Step 5 of 5: Succinylglutamate desuccinylase, gene astE (swp_2607), UniProt B8CPA0, EC 3.5.1.96
  N-succinyl-L-glutamate + H2O = L-glutamate + succinate [RHEA:15169]
  Cofactors: Zn(2+)
  Evidence for the pathway: by sequence model
